Candidate Homo sapiens genes, from OCR of the figure and alias matching: TUBB

Caption: A putative metabolic pathway of wheat embryo and endosperm during the germination process. M1: putative aconitate hydratase; M6: methionine synthase; M15: Em protein H5; M16: calreticulin-like protein; M21: adenylosuccinate synthetase; M23, alcohol dehydrogenase ADH1A; M25: sucrose synthase type 2; M26: glyceraldehyde-3-phosphate dehydrogenase; M40: triosephosphat-isomerase; M42: proteasome; M47: manganese superoxide dismutase; M52: sucrose synthase type 2; M53: phosphoglucomutase; M54: Beta-amylase; M56: putative late embryogenesis abundant protein; M64: cytosolic 3-phosphoglycerate kinase; M67: adenosine kinase 2; M69: glutathione S-transferase; M72: peroxiredoxin-2E-1; N2: methionine synthase; N4: beta amylase; N9: HSP70; N16: class II chitinase; N21: class II chitinase; N22: alpha gliadin; N25: gamma- gliadin; N27: avenin-like protein; N30: proteasome subunit alpha type-3; SPS: Suc phosphate synthase; F-6-P: fructose-6-P; G-6-P: glucose-6-P; G-1-P: glucose-1-P; G-3-P: glyceraldehyde-3-phosphate.
Paper: Comparative proteome analysis of embryo and endosperm reveals central differential expression proteins involved in wheat seed germination. Miao He, et al. BMC Plant Biol. 2015;15:97. PMC4407426, Figure 8
Pathway figure: A putative metabolic pathway of wheat embryo and endosperm during the germination process
